E3 ubiquitin-protein ligase RNF114
KEGG ortholog K15697
Symbol: RNF114
EC: 2.3.2.27

Functional classification:
KEGG Orthology (KO) > Brite Hierarchies > Protein families: genetic information processing > Ubiquitin system
Enzymes > 2. Transferases > 2.3  Acyltransferases > 2.3.2  Aminoacyltransferases > 2.3.2.27  RING-type E3 ubiquitin transferase
Ubiquitin system > Ubiquitin ligases (E3) > Single Ring-finger type E3 > Other single Ring-finger type E3

Genes in model organisms:
Homo sapiens (human): RNF114
Mus musculus (house mouse): Rnf114
Rattus norvegicus (rat): Rnf114
Danio rerio (zebrafish): rnf114

References:
Capon F et al. Identification of ZNF313/RNF114 as a novel psoriasis susceptibility gene. Hum Mol Genet 17:1938-45 (2008) doi:10.1093/hmg/ddn091
Han J et al. ZNF313 is a novel cell cycle activator with an E3 ligase activity inhibiting cellular senescence by destabilizing p21(WAF1.). Cell Death Differ 20:1055-67 (2013) doi:10.1038/cdd.2013.33
